camporidine A, camporidine B biosynthetic gene cluster from Streptomyces sp. (MIBiG BGC0002308)

Organism: Streptomyces sp. (NCBI taxon 1931)
Biosynthetic class: other ('Alkaloid'); PKS
Locus: MK234900.1, positions 1-52415
Annotation: completeness unknown, quality questionable.

Compounds
camporidine A: SMILES CCCCCC[C@H]1CN[C@H]2C=CC(=C/C=C/C(=O)O)[C@@]23[C@@H]1O3; database ids npatlas:NPA025087
camporidine B: SMILES CCCCCC[C@H]1CN([C@H]2C=CC(=C/C=C/C(=O)O)[C@@]23[C@@H]1O3)O; database ids npatlas:NPA025088

Genes, in cluster order
camA (QCF28924.1; 443 aa, - strand): crotonyl-CoA carboxylase/reductase. predicted role: biosynthetic, additional; domain order PKS_ER
camB (QCF28925.1; 246 aa, - strand): thioesterase. predicted role: biosynthetic, additional; domain order Thioesterase
camC (QCF28926.1; 2191 aa, - strand): type I polyketide synthase. predicted role: biosynthetic; domain order PKS_Docking_Nterm - PKS_KS(Modular-KS) - PKS_AT - PKS_DH - PKS_KR - PKS_PP - TD
camD (QCF28927.1; 3604 aa, - strand): type I polyketide synthase. predicted role: biosynthetic; domain order PKS_Docking_Nterm - PKS_KS(Modular-KS) - PKS_AT - PKS_DH - PKS_KR - PKS_PP - PKS_KS(Modular-KS) - PKS_AT - PKS_DH - PKS_KR - ACP - PKS_Docking_Cterm
camE (QCF28928.1; 4578 aa, - strand): type I polyketide synthase. predicted role: biosynthetic; domain order PKS_KS(Hybrid-KS) - PKS_AT - PKS_PP - PKS_KS(Modular-KS) - PKS_AT - PKS_DH - PKS_KR - PKS_PP - PKS_KS(Modular-KS) - PKS_AT - PKS_DH - PKS_KR - PKS_PP - PKS_Docking_Cterm
camF (QCF28929.1; 129 aa, + strand): DUF4440 domain-containing protein
camG (QCF28930.1; 496 aa, + strand): aldehyde dehydrogenase. predicted role: biosynthetic, additional; domains Aldedh
camH (QCF28931.1; 418 aa, - strand): cytochrome P450 hydroxylase. predicted role: biosynthetic, additional; domains p450
camI (QCF28932.1; 255 aa, + strand): 3-oxoacyl-[acyl-carrier protein] reductase. predicted role: biosynthetic, additional; domain order PKS_KR
camJ (QCF28933.1; 394 aa, + strand): dehydrogenase. predicted role: biosynthetic, additional; domains Acyl-CoA_dh_N, Acyl-CoA_dh_1
camK (QCF28934.1; 489 aa, + strand): FAD-dependent monooxygenase. predicted role: biosynthetic, additional; domains DAO
camL (QCF28935.1; 173 aa, - strand): flavin reductase. predicted role: biosynthetic, additional
camM (QCF28936.1; 538 aa, + strand): aminotransferase. predicted role: biosynthetic, additional; domain order Aminotran_3
camN (QCF28937.1; 120 aa, + strand): transcriptional regulator. predicted role: regulatory
camO (QCF28938.1; 848 aa, - strand): SARP family transcriptional regulator. predicted role: regulatory
camP (QCF28939.1; 133 aa, + strand): cyclase
camQ (QCF28940.1; 62 aa, + strand): CamQ
camR (QCF28941.1; 594 aa, + strand): fatty acyl-AMP ligase. predicted role: biosynthetic, additional; domain order CAL_domain
camS (QCF28942.1; 332 aa, + strand): ketoacyl-ACP synthase III. predicted role: biosynthetic, additional; domains fabH
camT (QCF28943.1; 384 aa, - strand): aldehyde dehydrogenase. predicted role: biosynthetic, additional; domain order PKS_ER

References: PMID 30912943